Organism: Arabidopsis thaliana
Source: AGRIS AtRegNet

Activated targets (1):
- AP1 (AT1G69120), K-box region and MADS-box transcription factor family protein: direct, Wigge et al. 2005, PMID 16099980

Regulon: FD regulon
Regulator gene: AT4G35900, Basic-leucine zipper (bZIP) transcription factor family protein
